# mat3

Organism: Caenorhabditis elegans
Source: UbiBrowser, known E3 ligase substrates

E3 family: Other

Substrates (1):
- sas5: PMID 29030390
